etoxazole
Rattus norvegicus, Comparative Toxicogenomics Database, MeSH C508136

Interactions in context:
- etoxazole inhibits the reaction [SLC5A5 protein results in increased uptake of Iodides] (PMID 32065294)

Effects on cell and tissue processes:
- etoxazole inhibits the reaction [[SLC5A5 protein results in increased positive regulation of iodide transport] which results in increased uptake of Iodides], in Thyroid Gland, Thyroid Epithelial Cells, Cell Line (PMID 32065294)
